Relations of Homo sapiens FSHB in Comparative Toxicogenomics Database, through Pathway Commons (part 1 of 2)
This database curates links between chemicals and genes. Its gene-to-gene pairs are inferred by rule, often only because both genes are linked to the same chemical, so the cited papers may not show a direct effect.

FSHB catalyses a step that follows the step catalysed by ADCYAP1 [PMID 15967414, 16837613, 17954979, 19228890, 19926922, 20660033 and 2 more]; ADCYAP1R1 [PMID 15967414, 16837613, 17954979, 19228890, 19926922, 20660033 and 2 more]; ADIPOQ [PMID 15781295, 15967414, 16837613, 17954979, 18401014, 18635743 and 8 more]; AKR1C3 [PMID 15781295, 16263811, 18401014, 18635743, 19010312, 19587329 and 6 more]; AKR1C4 [PMID 15967414, 16837613, 17954979, 19228890, 20660033, 21570127 and 2 more]; ALPP [PMID 1495895, 15781295, 17028438, 18535249, 19587329, 29273543]; AR [PMID 15781295, 19587329, 22107839]; BMP15 [PMID 15781295, 18401014, 18635743, 21734263, 22366471, 23254195 and 3 more]; BMP2 [PMID 15781295, 15967414, 16837613, 17954979, 18401014, 18635743 and 9 more]; CGA [PMID 15781295, 15967414, 16837613, 17954979, 18401014, 18635743 and 13 more]; CGB3 [PMID 2544411, 7589908, 7655650, 8263139, 11559018, 12207160 and 37 more]; CGB5 [PMID 2544411, 7589908, 7655650, 8263139, 11559018, 12207160 and 37 more]; CGB8 [PMID 2544411, 7589908, 7655650, 8263139, 11559018, 12207160 and 37 more]; COMT [PMID 15288375, 15781295, 18401014, 18635743, 21734263, 23254195 and 3 more]; CRH [PMID 15967414, 16837613, 17170093, 17954979, 19228890, 20660033 and 2 more]; CX3CL1 [PMID 15967414, 16837613, 17954979, 18292196, 19228890, 20660033 and 2 more]; CYP11A1 [PMID 11502818, 15819722, 15967414, 16837613, 17954979, 19228890 and 3 more]; CYP11B2 [PMID 12783697, 15781295, 19587329]; CYP17A1 [PMID 15781295, 17028438, 18535249, 19587329, 21427057, 29273543 and 1 more]; CYP19A1 [PMID 9435150, 12568797, 15781295, 16024248, 16030167, 16054388 and 17 more]; CYP1A1 [PMID 15781295, 18401014, 18635743, 21734263, 23254195, 25549949 and 3 more]; CYP2C19 [PMID 9714305, 15781295, 18401014, 18635743, 21734263, 23254195 and 3 more]; CYP3A7 [PMID 15985487, 17028438, 18535249, 29273543]; ESR1 [PMID 15781295, 16061840, 18401014, 18635743, 21734263, 23254195 and 3 more]; ESRRA [PMID 15781295, 18401014, 18635743, 20351196, 21734263, 23254195 and 3 more].
FSHB catalyses a step that follows the step catalysed by F2 [PMID 15967414, 16837613, 17954979, 19228890, 20660033, 22207716 and 2 more]; F2R [PMID 15967414, 16837613, 17954979, 19228890, 20660033, 22207716 and 2 more]; F2RL3 [PMID 15967414, 16837613, 17954979, 19228890, 20660033, 22207716 and 2 more]; FGF8 [PMID 15781295, 18401014, 18635743, 21734263, 23254195, 25549949 and 2 more]; FGF9 [PMID 15781295, 15967414, 16837613, 17954979, 18401014, 18635743 and 9 more]; GDF9 [PMID 15781295, 18401014, 18635743, 21734263, 22366471, 23254195 and 3 more]; GNRH1 [PMID 15967414, 16837613, 17954979, 19228890, 19261682, 20660033 and 2 more]; GSTA1 [PMID 15967414, 16837613, 17954979, 19228890, 20660033, 23254195 and 2 more]; GSTA3 [PMID 15967414, 16837613, 17954979, 18426392, 19228890, 20660033 and 3 more]; HSD17B1 [PMID 15781295, 16054388, 17028438, 18401014, 18535249, 18635743 and 7 more]; HSD17B12 [PMID 15781295, 16166196, 17280614, 17641292, 18401014, 18635743 and 5 more]; HSD17B2 [PMID 15781295, 16054388, 17028438, 18401014, 18535249, 18635743 and 7 more]; HSD17B3 [PMID 15781295, 17071532, 17158782, 19587329]; HSD17B4 [PMID 15781295, 16054388, 17028438, 18401014, 18535249, 18635743 and 6 more]; HSD17B7 [PMID 15781295, 16054388, 17028438, 18401014, 18535249, 18635743 and 6 more]; HSD3B1 [PMID 15781295, 15967414, 16054388, 16837613, 17954979, 19228890 and 4 more]; IGF1 [PMID 15781295, 15967414, 16837613, 17656051, 17954979, 18401014 and 16 more]; IGF2 [PMID 15781295, 17028438, 18401014, 18535249, 18635743, 21734263 and 6 more]; IL6 [PMID 17028438, 18535249, 29273543]; LEP [PMID 15967414, 16837613, 17954979, 19228890, 19849856, 20660033 and 2 more]; LEPR [PMID 15967414, 16837613, 17954979, 19228890, 19849856, 20660033 and 2 more]; LHB [PMID 2667955, 6430271, 7589908, 8263139, 11466222, 15781295 and 28 more]; MTNR1B [PMID 15781295, 19587329, 20207350]; NAMPT [PMID 15781295, 15967414, 16837613, 17954979, 18401014, 18635743 and 8 more]; NOG [PMID 15967414, 16837613, 17954979, 19228890, 20639315, 20660033 and 2 more].
FSHB catalyses a step that follows the step catalysed by NR5A1 [PMID 15967414, 16837613, 17954979, 19228890, 20045459, 20660033 and 2 more]; PAEP [PMID 15852231, 15967414, 16837613, 17954979, 19228890, 20660033 and 2 more]; PAPPA [PMID 15967414, 16837613, 17954979, 19228890, 20130263, 20660033 and 2 more]; POMC [PMID 15967414, 16837613, 17954979, 19228890, 19489000, 20660033 and 3 more]; PRL [PMID 956353, 2943108, 8977754, 9334596, 12650681, 15781295 and 13 more]; RAD50 [PMID 15967414, 16837613, 17954979, 19228890, 20660033, 21520325 and 2 more]; SHBG [PMID 16926255, 17028438, 18535249, 29273543]; SMAD2 [PMID 15967414, 16837613, 17954979, 19228890, 20660033, 23254195 and 1 more]; SMAD3 [PMID 15967414, 16837613, 17954979, 19228890, 20660033, 23254195 and 1 more]; STS [PMID 16054388, 17028438, 18535249, 29273543]; SULT1E1 [PMID 15781295, 18401014, 18635743, 21734263, 23254195, 25549949 and 2 more]; TGFB1 [PMID 15781295, 15967414, 16837613, 17954979, 18401014, 18511507 and 8 more]; TNF [PMID 15781295, 15967414, 16030167, 16837613, 16891052, 17028438 and 13 more]; VIP [PMID 15967414, 16837613, 17954979, 19228890, 19926922, 20660033 and 2 more].
FSHB catalyses a step that precedes the step catalysed by ABCB1 [PMID 15070871, 15290871]; ABCC3 [PMID 8263139, 17028438, 18535249, 19081562, 19501113, 22067323 and 12 more]; ABCC5 [PMID 21520325, 23978416]; AGT [PMID 17099214, 17656051, 18325989, 18511507, 18535249, 19081562 and 13 more]; AKR1C2 [PMID 11158055, 17099214, 17656051, 18325989, 18511507, 18535249 and 13 more]; AKR1C3 [PMID 15070871, 17099214, 17656051, 18325989, 18511507, 18535249 and 16 more]; AKR1C4 [PMID 11158055, 17099214, 17656051, 18325989, 18511507, 18535249 and 13 more]; AKR1D1 [PMID 17099214, 17656051, 18325989, 18511507, 18535249, 18624455 and 13 more]; CFTR [PMID 21520325, 23978416]; CGA [PMID 7655650, 8263139, 17099214, 17656051, 18325989, 18401014 and 29 more]; CGB3 [PMID 7655650, 8263139, 15070871, 18535249, 19541795, 22429990 and 3 more]; CGB5 [PMID 7655650, 8263139, 15070871, 18535249, 19541795, 22429990 and 3 more]; CGB8 [PMID 7655650, 8263139, 15070871, 18535249, 19541795, 22429990 and 3 more]; COMT [PMID 17028438, 18535249, 22285433, 29273543]; CXCL8 [PMID 15780010, 17099214, 17656051, 18325989, 18511507, 18535249 and 13 more]; CYP19A1 [PMID 9435150, 15070871, 16024248, 16030167, 16054388, 16569475 and 3 more]; CYP1A1 [PMID 10910964, 11186135, 15142886, 15377160, 15507517, 15805301 and 6 more]; CYP1A2 [PMID 10910964, 15961252, 16790556, 17028438, 18535249, 29273543]; CYP1B1 [PMID 10910964, 11074351, 15142886, 15285606, 15377160, 15507517 and 8 more]; CYP2C19 [PMID 9714305, 15070871]; CYP3A4 [PMID 2271712, 7655650, 8263139, 9047321, 9714305, 12401345 and 25 more]; CYP3A5 [PMID 7655650, 8263139, 22451503, 26239802, 31102695, 34189909]; DHRS11 [PMID 17028438, 18535249, 29273543, 30926317]; FLG [PMID 7655650, 8263139, 17028438, 18535249, 19081562, 19501113 and 13 more]; HADH [PMID 10600649, 17028438, 18535249, 29273543].
FSHB catalyses a step that precedes the step catalysed by HSD17B1 [PMID 15070871, 16054388, 17028438, 18535249, 18855374, 29273543]; HSD17B12 [PMID 15070871, 16166196, 17280614, 17641292]; HSD17B2 [PMID 15070871, 16054388, 17028438, 18535249, 29273543]; HSD17B4 [PMID 15070871, 16054388, 17028438, 18535249, 29273543]; HSD17B7 [PMID 15070871, 16054388, 17028438, 18535249, 29273543]; IGF2 [PMID 15070871, 24055520]; INHBA [PMID 17099214, 17656051, 18325989, 18511507, 18535249, 19081562 and 13 more]; LHB [PMID 7655650, 8263139, 15525572, 15967414, 16303614, 16522735 and 34 more]; PAEP [PMID 8263139, 17028438, 17649829, 18535249, 19081562, 19501113 and 12 more]; PRL [PMID 6643949, 7655650, 8263139, 22451503]; SRD5A1 [PMID 17099214, 17656051, 18325989, 18511507, 18535249, 19081562 and 14 more]; SULT1A1 [PMID 11181495, 16517757, 17028438, 17433394, 18535249, 29273543]; SULT1A3 [PMID 11181495, 17028438, 18535249, 29273543]; SULT1E1 [PMID 11301044, 17028438, 18161906, 18535249, 19646966, 23959441 and 1 more]; TGFB1 [PMID 15070871, 17099214, 17656051, 18325989, 18511507, 18535249 and 14 more]; UGT1A1 [PMID 15117964, 15472229, 15593333, 15769885, 16051636, 17028438 and 8 more]; UGT1A10 [PMID 15117964, 15472229, 17028438, 18535249, 29273543]; UGT1A3 [PMID 15117964, 15472229, 17028438, 18535249, 29273543, 30776358]; UGT1A7 [PMID 15117964, 15502008, 17028438, 18535249, 29273543]; UGT1A8 [PMID 15117964, 15472229, 17028438, 17898154, 18535249, 29273543]; UGT1A9 [PMID 15472229, 17028438, 18535249, 29273543]; UGT2B7 [PMID 15472229, 16051636, 17028438, 17898154, 18535249, 29273543].
FSHB changes the state of ABCG5 [PMID 17055487, 17099214, 17656051, 18325989, 18511507, 18535249 and 13 more]; ABCG8 [PMID 17055487, 17099214, 17656051, 18325989, 18511507, 18535249 and 13 more]; ACYP1 [PMID 8263139, 17028438, 18535249, 19081562, 19501113, 22067323 and 12 more]; ADORA1 [PMID 8263139, 17028438, 18535249, 19081562, 19501113, 19698761 and 12 more]; AGR2 [PMID 8263139, 17028438, 18535249, 19081562, 19501113, 20531310 and 12 more]; AGT [PMID 8263139, 17028438, 18535249, 19081562, 19501113, 19698761 and 12 more]; AHR [PMID 8263139, 10478797, 15026081, 16489025, 16675542, 17028438 and 31 more]; AICDA [PMID 8263139, 17028438, 18535249, 19081562, 19139166, 19501113 and 12 more]; AKT1 [PMID 8263139, 17028438, 18535249, 19081562, 19435893, 19501113 and 12 more]; APP [PMID 8263139, 12182891, 17028438, 18535249, 19081562, 19501113 and 12 more]; AR [PMID 6835285, 7655650, 8263139, 9182867, 9705896, 10435283 and 100 more]; ARF6 [PMID 8263139, 17028438, 18535249, 19081562, 19501113, 22067323 and 12 more]; ARNT [PMID 8263139, 16675542, 17028438, 18535249, 19081562, 19501113 and 15 more]; ARRB2 [PMID 18535249, 25191754]; ATP4A [PMID 8263139, 17028438, 18535249, 19081562, 19501113, 22067323 and 12 more]; BECN1 [PMID 8263139, 17028438, 18535249, 19081562, 19501113, 21034808 and 12 more]; BID [PMID 8263139, 12574206, 16413991, 17028438, 17099214, 17656051 and 30 more]; BLOC1S1 [PMID 8263139, 17028438, 18535249, 19081562, 19501113, 22067323 and 13 more]; BRCA1 [PMID 8263139, 16417649, 16489025, 17028438, 18535249, 19081562 and 14 more]; BRD8 [PMID 8263139, 17028438, 18535249, 19081562, 19501113, 22067323 and 13 more]; BTRC [PMID 8263139, 17028438, 18535249, 19081562, 19501113, 22067323 and 12 more]; C2CD3 [PMID 8263139, 17028438, 18535249, 19081562, 19501113, 22067323 and 12 more]; CACNA1E [PMID 8263139, 17028438, 18535249, 19081562, 19501113, 22067323 and 12 more]; CACNB3 [PMID 8263139, 17028438, 18535249, 19081562, 19501113, 22067323 and 12 more]; CAD [PMID 8263139, 16675542, 17028438, 18535249, 19081562, 19501113 and 12 more].
FSHB changes the state of CAPN1 [PMID 8263139, 17028438, 18535249, 19081562, 19501113, 22067323 and 12 more]; CARM1 [PMID 8263139, 17028438, 18535249, 19081562, 19501113, 20360387 and 12 more]; CASP3 [PMID 8263139, 15615701, 17028438, 17099214, 17656051, 18325989 and 30 more]; CASP9 [PMID 8263139, 17028438, 18535249, 19081562, 19501113, 22067323 and 12 more]; CATSPERE [PMID 8263139, 17028438, 18535249, 19081562, 19501113, 22067323 and 12 more]; CBX3 [PMID 8263139, 17028438, 18535249, 19081562, 19501113, 22067323 and 12 more]; CCDC158 [PMID 8263139, 17028438, 18535249, 19081562, 19501113, 22067323 and 12 more]; CCDC47 [PMID 8263139, 17028438, 18535249, 19081562, 19501113, 22067323 and 12 more]; CCL2 [PMID 8263139, 10614622, 16317058, 17028438, 18535249, 19081562 and 13 more]; CCN5 [PMID 8263139, 17028438, 18535249, 19081562, 19501113, 22067323 and 12 more]; CCND1 [PMID 8263139, 9705214, 17028438, 18535249, 19081562, 19501113 and 13 more]; CCNE1 [PMID 8263139, 17028438, 18535249, 19081562, 19501113, 22067323 and 12 more]; CCNG2 [PMID 8263139, 17028438, 18535249, 19081562, 19501113, 22067323 and 12 more]; CD44 [PMID 12402308, 19047049, 21520325]; CD58 [PMID 8263139, 17028438, 18535249, 19081562, 19501113, 22067323 and 12 more]; CDC14A [PMID 8263139, 17028438, 18535249, 19081562, 19501113, 22067323 and 12 more]; CDK2 [PMID 8263139, 9705214, 17028438, 17099214, 17656051, 18325989 and 24 more]; CDK4 [PMID 8263139, 9705214, 17028438, 18535249, 19081562, 19501113 and 12 more]; CDKN1A [PMID 8263139, 9705214, 17028438, 17099214, 17656051, 18325989 and 26 more]; CDKN1B [PMID 17099214, 17656051, 18325989, 18511507, 18535249, 18850315 and 13 more]; CEBPB [PMID 8263139, 17028438, 17395694, 18535249, 19081562, 19501113 and 12 more]; CHD9 [PMID 8263139, 17028438, 18535249, 19081562, 19501113, 22067323 and 12 more]; CHRNA3 [PMID 8263139, 11711029, 17028438, 18535249, 19081562, 19501113 and 12 more]; CHRNA4 [PMID 8263139, 11517245, 17028438, 17099214, 17656051, 18325989 and 23 more]; CHRNB2 [PMID 8263139, 11517245, 17028438, 17099214, 17656051, 18325989 and 23 more].
FSHB changes the state of CHRNB4 [PMID 8263139, 11711029, 17028438, 18535249, 19081562, 19501113 and 12 more]; CNOT1 [PMID 8263139, 17028438, 18535249, 19081562, 19501113, 22067323 and 12 more]; COG3 [PMID 8263139, 17028438, 18535249, 19081562, 19501113, 22067323 and 12 more]; COMT [PMID 8263139, 17028438, 18535249, 19081562, 19501113, 22067323 and 12 more]; CREBBP [PMID 8263139, 16417649, 17028438, 17872375, 18535249, 19081562 and 22 more]; CRH [PMID 17099214, 17656051, 18325989, 18511507, 18535249, 19081562 and 13 more]; CRHR1 [PMID 17099214, 17656051, 18325989, 18511507, 18535249, 19081562 and 13 more]; CSF2 [PMID 8263139, 16317058]; CTNNB1 [PMID 8263139, 17028438, 18535249, 19081562, 19501113, 22067323 and 13 more]; CTSD [PMID 2278856, 7498097, 7909315, 8263139, 8384872, 8385571 and 19 more]; CXCL1 [PMID 8263139, 16317058]; CXCL12 [PMID 8263139, 17028438, 18535249, 19081562, 19501113, 20549624 and 12 more]; CXCL8 [PMID 7655650, 8263139, 16517565, 17028438, 18535249, 19081562 and 15 more]; CYC1 [PMID 8263139, 17028438, 18535249, 19081562, 19501113, 22067323 and 12 more]; CYP11A1; CYP17A1 [PMID 14522586, 17099214, 17656051, 18325989, 18511507, 18535249 and 13 more]; CYP19A1 [PMID 15070871, 16039845, 17099214]; CYP1A1 [PMID 8263139, 15026081, 15070871, 15837795, 15964790, 16675542 and 19 more]; CYP1A2 [PMID 15070871, 27966929]; CYP1B1 [PMID 8263139, 15070871, 17028438, 18535249, 19081562, 19501113 and 16 more]; CYP2A6 [PMID 8263139, 17028438, 17646279, 18535249, 19081562, 19501113 and 12 more]; CYP2C9 [PMID 8263139, 17028438, 17099214, 17656051, 18325989, 18511507 and 23 more]; CYP3A4 [PMID 8263139, 9047321, 15070871, 17028438, 18535249, 19081562 and 14 more]; DEK [PMID 8263139, 17028438, 18535249, 19081562, 19501113, 22067323 and 12 more]; DHRS9 [PMID 8263139, 17028438, 18535249, 19081562, 19501113, 20404318 and 12 more].
FSHB changes the state of DHX30 [PMID 8263139, 17028438, 18535249, 19081562, 19501113, 22067323 and 12 more]; DISC1 [PMID 16293762, 18535249]; DNAJA3 [PMID 8263139, 17028438, 18535249, 19081562, 19501113, 22067323 and 12 more]; DNAJB11 [PMID 8263139, 17028438, 18535249, 19081562, 19501113, 22067323 and 12 more]; DNMT1 [PMID 8263139, 17028438, 18535249, 19081562, 19501113, 20631324 and 13 more]; DNMT3B [PMID 8263139, 17028438, 18535249, 19081562, 19501113, 22067323 and 12 more]; DYSF [PMID 8263139, 17028438, 18535249, 19081562, 19501113, 22067323 and 12 more]; E2F1 [PMID 8263139, 17028438, 18535249, 19081562, 19501113, 22067323 and 12 more]; EDN1 [PMID 8263139, 17028438, 17099214, 17656051, 18325989, 18511507 and 23 more]; EFHD2 [PMID 8263139, 17028438, 18535249, 19081562, 19501113, 22067323 and 12 more]; EFR3A [PMID 8263139, 17028438, 18535249, 19081562, 19501113, 22067323 and 12 more]; EGFR [PMID 8263139, 17028438, 18535249, 19081562, 19501113, 22067323 and 12 more]; EIF2S1 [PMID 8263139, 17028438, 18535249, 19081562, 19501113, 22067323 and 12 more]; ENAH [PMID 8263139, 17028438, 18535249, 19081562, 19501113, 22067323 and 12 more]; EP300 [PMID 8263139, 16489025, 17028438, 18487222, 18535249, 19081562 and 23 more]; ESR1 [PMID 7655650, 8263139, 8858116, 9048584, 9168004, 9391166 and 221 more]; ESR2 [PMID 7655650, 8263139, 8650195, 9492041, 10619402, 10964929 and 90 more]; ESRRG [PMID 8263139, 17028438, 18535249, 19081562, 19501113, 22067323 and 12 more]; EZH2 [PMID 8263139, 17028438, 18535249, 19081562, 19501113, 22067323 and 12 more]; FAS [PMID 8263139, 17028438, 18535249, 19081562, 19139166, 19501113 and 12 more]; FHL2 [PMID 8263139, 15666801, 17028438, 18535249, 19081562, 19501113 and 12 more]; FLNC [PMID 8263139, 17028438, 18535249, 19081562, 19501113, 22067323 and 12 more]; FLT1 [PMID 8263139, 17028438, 18535249, 19081562, 19501113, 19828145 and 12 more]; FOS [PMID 8263139, 17028438, 17157789, 18535249, 19081562, 19501113 and 12 more]; FOXA1 [PMID 8263139, 22258452].
FSHB changes the state of FOXM1 [PMID 8263139, 17028438, 18535249, 19081562, 19501113, 20208560 and 12 more]; FOXO1 [PMID 8263139, 17028438, 17099214, 17656051, 18325989, 18511507 and 23 more]; G6PC1 [PMID 8263139, 17028438, 17099214, 17656051, 18325989, 18511507 and 23 more]; GAS6 [PMID 8263139, 20048160]; GATA2 [PMID 8263139, 22258452]; GH1 [PMID 8263139, 15772906, 17028438, 17099214, 17656051, 18325989 and 23 more]; GIPC1 [PMID 8263139, 17028438, 18535249, 19081562, 19501113, 22067323 and 12 more]; GLP1R [PMID 18535249, 25191754]; GLUD1 [PMID 8263139, 17028438, 18535249, 19081562, 19501113, 22067323 and 12 more]; GNA12 [PMID 8263139, 17028438, 18535249, 19081562, 19501113, 22067323 and 12 more]; GNAQ [PMID 8263139, 17028438, 18535249, 19081562, 19501113, 22067323 and 15 more]; GNB3 [PMID 8263139, 17028438, 18535249, 19081562, 19501113, 22067323 and 12 more]; GNRH1 [PMID 8263139, 10566683, 17028438, 17099214, 17656051, 18325989 and 23 more]; GPC4 [PMID 8263139, 17028438, 18535249, 19081562, 19501113, 22067323 and 12 more]; GPER1 [PMID 8263139, 17028438, 17088055, 18535249, 19081562, 19501113 and 16 more]; GPS2 [PMID 8263139, 17028438, 18535249, 19081562, 19501113, 19858209 and 12 more]; GREB1 [PMID 8263139, 17028438, 18535249, 19081562, 19501113, 20068169 and 18 more]; GRK2 [PMID 18535249, 25191754]; GSK3B [PMID 8263139, 17028438, 18535249, 19081562, 19501113, 22067323 and 12 more]; GSN [PMID 8263139, 17028438, 18535249, 19081562, 19501113, 22067323 and 12 more]; H1-3 [PMID 8263139, 17028438, 18535249, 19081562, 19501113, 22067323 and 12 more]; H19 [PMID 8263139, 17028438, 17962382, 18535249, 19081562, 19501113 and 12 more]; HDAC1 [PMID 8263139, 16489025, 17028438, 18535249, 19081562, 19501113 and 13 more]; HELZ2 [PMID 8263139, 17028438, 18535249, 19081562, 19501113, 22067323 and 13 more]; HMMR [PMID 16864594, 21520325].
FSHB changes the state of HNF4A [PMID 8263139, 17028438, 17099214, 17656051, 18325989, 18511507 and 23 more]; HOXA10 [PMID 8263139, 15236964, 15890768, 17028438, 18535249, 19081562 and 13 more]; HOXB9 [PMID 8263139, 17028438, 18535249, 19081562, 19501113, 22067323 and 12 more]; HOXC6 [PMID 8263139, 17028438, 18535249, 19081562, 19501113, 22067323 and 12 more]; HR [PMID 8263139, 17028438, 18535249, 19081562, 19501113, 22067323 and 12 more]; HRH2 [PMID 18535249]; HSD11B1 [PMID 7655650, 8263139, 17028438, 18535249, 19081562, 19501113 and 13 more]; HSD17B10 [PMID 8263139, 17028438, 17099214, 17656051, 18325989, 18511507 and 24 more]; HSD17B2 [PMID 8263139, 17028438, 18535249, 19081562, 19501113, 21972996 and 12 more]; HSD3B1; HSDL2 [PMID 8263139, 17028438, 18535249, 19081562, 19501113, 22067323 and 12 more]; HSF2 [PMID 8263139, 17028438, 17395694, 18535249, 19081562, 19501113 and 12 more]; HSPA7 [PMID 8263139, 17028438, 18535249, 19081562, 19501113, 22067323 and 12 more]; HSPB1 [PMID 8263139, 11174852, 17028438, 18535249, 19081562, 19501113 and 13 more]; HSPB8 [PMID 8263139, 17028438, 18535249, 19081562, 19501113, 22067323 and 13 more]; HSPH1 [PMID 8263139, 17028438, 18535249, 19081562, 19501113, 22067323 and 12 more]; HTR1A [PMID 8263139, 17028438, 18535249, 19081562, 19501113, 21990073 and 12 more]; IDH3A [PMID 8263139, 17028438, 18535249, 19081562, 19501113, 22067323 and 12 more]; IGF1 [PMID 7655650, 8263139, 15809018, 16368782, 17028438, 17099214 and 28 more]; IGF1R [PMID 8263139, 16024245, 17028438, 18535249, 19081562, 19501113 and 14 more]; IGF2 [PMID 8263139, 16037384, 17028438, 18535249, 19081562, 19501113 and 12 more]; IGFBP1 [PMID 8263139, 17028438, 17099214, 17656051, 18325989, 18511507 and 24 more]; IGFBP2 [PMID 8263139, 15809018, 17028438, 17099214, 17656051, 18325989 and 23 more]; IGFBP3 [PMID 7655650, 8263139, 15809018, 16368782, 17028438, 17099214 and 25 more]; IL11 [PMID 8263139, 17028438, 17099214, 17656051, 18325989, 18511507 and 23 more].